Ortholog: F-type H+-transporting ATPase subunit e
KEGG ortholog K02129
Symbol: ATPeF0E, ATP5I

## Pathways
* Oxidative phosphorylation (map00190)
* Metabolic pathways (map01100)
* Thermogenesis (map04714)

## Modules
* F-type ATPase, eukaryotes (M00158)

## Genes in model organisms
* Homo sapiens (human): ATP5ME
* Mus musculus (house mouse): Atp5me
* Drosophila melanogaster (fruit fly): ATPsynE
* Caenorhabditis elegans (nematode): R04F11.2
* Rattus norvegicus (rat): 120095138, Atp5me
* Danio rerio (zebrafish): atp5mea, atp5meb

## Cross-references
* TC: 3.A.2.1

## References
* Higuti T et al. Complete amino acid sequence of subunit e of rat liver mitochondrial H(+)-ATP synthase. Biochemistry 31:12451-4 (1992) PMID:1463732
